Nr2c1 (MGI:MGI:1352465)
Organism: Mus musculus
Type: Gene Ontology causal activity model

Annotated activities:
- Nr2c1 has protein binding; input Nrip1 [physical interaction: PMID 9774688]